PTGER3, prostaglandin E receptor 3 (subtype EP3) (Homo sapiens)

Lipid-related gene in the LIPID MAPS Proteome Database (LMP006729). Gene ID 5733. UniProt P43115, O00325.

Synonyms: EP3; EP3-I; EP3-II; EP3-III; EP3-IV; EP3e; PGE2-R
Alternate names: prostaglandin E2 receptor EP3 subtype; prostanoid EP3 receptor; PGE receptor, EP3 subtype; PGE2 receptor EP3 subtype; prostaglandin receptor (PGE-2); prostaglandin E receotor EP3 subtype 3 isoform
Map Location: 1p31.2
Summary: The protein encoded by this gene is a member of the G-protein coupled receptor family. This protein is one of four receptors identified for prostaglandin E2 (PGE2). This receptor may have many biological functions, which involve digestion, nervous system, kidney reabsorption, and uterine contraction activities. Studies of the mouse counterpart suggest that this receptor may also mediate adrenocorticotropic hormone response as well as fever generation in response to exogenous and endogenous stimuli. Multiple transcript variants encoding different isoforms have been found for this gene. [provided by RefSeq, Aug 2009]
Function: Receptor for prostaglandin E2 (PGE2); the EP3 receptor may be involved in inhibition of gastric acid secretion, modulation of neurotransmitter release in central and peripheral neurons, inhibition of sodium and water reabsorption in kidney tubulus and contraction in uterine smooth muscle. The activity of this receptor can couple to both the inhibition of adenylate cyclase mediated by G-I proteins, and to an elevation of intracellular calcium. The various isoforms have identical ligand binding properties but can interact with different second messenger systems (By similarity). {ECO:0000250}.
Similarity: Belongs to the G-protein coupled receptor 1 family. {ECO:0000255 PROSITE-ProRule:PRU00521}.
Subcellular Location: Cell membrane; Multi-pass membrane protein.
Tissue Specificity: Expressed in small intestine, heart, pancreas, gastric fundic mucosa, mammary artery and pulmonary vessels. {ECO:0000269 PubMed:18023986}.
KEGG pathways: Calcium signaling pathway; cAMP signaling pathway
GO function: prostaglandin E receptor activity (NAS)
GO component: integral component of membrane (NAS)
Domains: G protein-coupled receptor, rhodopsin-like; GPCR, rhodopsin-like, 7TM; Prostaglandin DP receptor; Prostanoid EP3 receptor; Prostanoid EP3 receptor, type 2; Prostanoid receptor